2-chloro-N-(2,6-diethylphenyl)acetamide (cpd33164) in ModelSEED biochemistry

formula C12H16ClNO, charge 0, mass 225.717; SMILES CCc1cccc(CC)c1NC(=O)CCl; InChIKey LBJVHMAYBNQJBK-UHFFFAOYSA-N

Synonyms: 2-Chloro-2',6'-diethylacetanilide; N-(2,6-diethylphenyl)-2-chloroacetamide; N-2'-Chloroacetyl-2,6-diethylaniline; alpha-chloro-2',6'-diethylacetanilide

MetaCyc CPD-18945; ChEBI 136492

Formed in:
- H2O + Butachlor <=> butoxymethanol + 2-chloro-N-(2,6-diethylphenyl)acetamide (rxn40506, EC 3.5.99.M2)
- H2O + 2-chloro-N-(2,6-diethylphenyl)-N-methylacetamide <=> Methanol + 2-chloro-N-(2,6-diethylphenyl)acetamide (rxn42754)
- O2 + 2 H+ + Butachlor + 2 Reduced-ferredoxins <=> H2O + 2 Oxidized-ferredoxins + butyl formate + 2-chloro-N-(2,6-diethylphenyl)acetamide (rxn43996, EC 1.14.15.23)
- O2 + 2 H+ + Alachlor + 2 Reduced-ferredoxins <=> H2O + 2 Oxidized-ferredoxins + methyl formate + 2-chloro-N-(2,6-diethylphenyl)acetamide (rxn45774)
- O2 + 2 H+ + Butachlor + 2 reduced [2Fe-2S]-[ferredoxin] <=> H2O + butyl formate + 2-chloro-N-(2,6-diethylphenyl)acetamide + 2 oxidized [2Fe-2S]-[ferredoxin] (rxn53280)
- O2 + 2 H+ + Alachlor + 2 reduced [2Fe-2S]-[ferredoxin] <=> H2O + methyl formate + 2-chloro-N-(2,6-diethylphenyl)acetamide + 2 oxidized [2Fe-2S]-[ferredoxin] (rxn53281)
Consumed in:
- H2O + 2-chloro-N-(2,6-diethylphenyl)acetamide <=> H+ + Chloroacetic acid + DEA (rxn47886)